SLC19A2 (Homo sapiens): relations recorded in Comparative Toxicogenomics Database
This database curates links between chemicals and genes. Its gene-to-gene pairs are inferred by rule, often only because both genes are linked to the same chemical, so the cited papers may not show a direct effect.

SLC19A2 has its expression controlled by HIF1A [PMID 34998824]; TGFB1 [PMID 30165855].
SLC19A2 is affected by 17beta-estradiol [PMID 30165855, 32145629, 36828454]; 17beta-hydroxy-5alpha-androstan-3-one [PMID 29581250]; 2,3,7,8-tetrachlorodibenzodioxine [PMID 20106945, 21570461, 21632981, 22298810, 26238291, 33387578]; Delta(9)-tetrahydrocannabinol [PMID 29691375, 30283037]; FR900359 [PMID 37730182]; Lactic Acid [PMID 30851411]; N(alpha)-methyl-L-tryptophan [PMID 31054353]; N-acetyl-L-cysteine [PMID 18723479]; Selenium [PMID 19244175]; aflatoxin B1 [PMID 27153756]; aristolochic acid A [PMID 33212167]; arsenite(3-) [PMID 22959463]; atrazine [PMID 22378314, 31315571]; benzo[a]pyrene [PMID 20106945, 21569818, 21632981, 22228805, 22316170, 22610609 and 1 more]; bisphenol A [PMID 33221593, 36828454]; caffeine [PMID 35688186]; carbamazepine [PMID 25979313]; cisplatin [PMID 27392435]; copper(II) sulfate [PMID 19549813]; crocidolite asbestos [PMID 25757056]; cyclosporin A [PMID 25562108, 27989131]; desferrioxamine B [PMID 34998824]; dexamethasone [PMID 25047013]; dioxygen [PMID 34998824]; doxorubicin [PMID 29803840].
SLC19A2 is affected by elesclomol [PMID 18723479]; flame retardant [PMID 27219277]; hydralazine [PMID 17183730]; indometacin [PMID 16984733]; leflunomide [PMID 19751817, 28988120]; melphalan [PMID 22363485]; nickel sulfate [PMID 22714537]; paracetamol [PMID 21420995, 33387578]; perfluorooctane-1-sulfonic acid [PMID 32790152]; perfluorooctanoic acid [PMID 32790152]; phenobarbital [PMID 19159669]; progesterone [PMID 21795739]; silicon dioxide [PMID 25351596]; sunitinib [PMID 31533062]; tert-butyl hydroperoxide [PMID 15336504]; thiamine(1+) chloride [PMID 16705148]; valproic acid [PMID 17183730, 17292431, 25979313, 26272509, 29154799]; zearalenone [PMID 36828454]; zidovudine [PMID 24292225].